Reaction: alpha-D-glucose 1-phosphate + GDP-beta-L-galactose = GDP-alpha-D-glucose + beta-L-galactose 1-phosphate
Mass and charge balanced.
Compounds:
- alpha-D-glucose 1-phosphate (MNXM1364214; chebi:58601), C6H11O9P, charge -2, SMILES O=P([O-])([O-])O[C@H]1O[C@H](CO)[C@@H](O)[C@H](O)[C@H]1O
- GDP-beta-L-galactose (MNXM728364; chebi:61454), C16H23N5O16P2, charge -2, SMILES NC1=NC2=C(N=CN2[C@@H]2O[C@H](COP(=O)([O-])OP(=O)([O-])O[C@H]3O[C@@H](CO)[C@@H](O)[C@@H](O)[C@@H]3O)[C@@H](O)[C@H]2O)C(=O)N1
- GDP-alpha-D-glucose (MNXM731345; chebi:62230), C16H23N5O16P2, charge -2, SMILES NC1=NC2=C(N=CN2[C@@H]2O[C@H](COP(=O)([O-])OP(=O)([O-])O[C@H]3O[C@H](CO)[C@@H](O)[C@H](O)[C@H]3O)[C@@H](O)[C@H]2O)C(=O)N1
- beta-L-galactose 1-phosphate (MNXM739961; chebi:75522), C6H11O9P, charge -2, SMILES O=P([O-])([O-])O[C@H]1O[C@@H](CO)[C@@H](O)[C@@H](O)[C@@H]1O

The same reaction in each source database:
- MetaCyc: GDP-beta-L-galactose + alpha-D-glucopyranose 1-phosphate => GDP-alpha-D-glucose + beta-L-galactose 1-phosphate
- Rhea: GDP-beta-L-galactose + alpha-D-glucose 1-phosphate = beta-L-galactose 1-phosphate + GDP-alpha-D-glucose
- ModelSEED: Glucose-1-phosphate + GDP-L-galactose = GDP-glucose + alpha-L-galactose-1-phosphate
- ModelSEED: Glucose-1-phosphate + GDP-L-galactose = GDP-glucose + L-Galactose 1-phosphate

Names: RXN4FS-13.c; RXN4FS-13; rxn1478_c; GDP-L-galactose/GDP-D-glucose: hexose 1-phosphate guanylyltransferase
EC numbers: 2.7.7.69 (GDP-L-galactose/GDP-D-glucose: hexose 1-phosphate guanylyltransferase)
Source identifiers: MetaCyc RXN4FS-13, Rhea 65712, ModelSEED rxn26760, ModelSEED rxn33631
MetaNetX MNXR123655
